Pathway figure: Signal transduction pathways drive cancer metastasis
Paper: A paradigm shift: Cancer therapy with peptide-based B-cell epitopes and peptide immunotherapeutics targeting multiple solid tumor types: Emerging concepts and validation of combination immunotherapy. Pravin TP Kaumaya. Hum Vaccin Immunother. 2015 Jun;11(6):1368-1386. PMC4514180, F4
Candidate Homo sapiens genes, from OCR of the figure and alias matching: EGF, IGF1, TGFA, HBEGF, IGF1R, SHE, GRB2

Caption: Signal transduction pathways drive cancer metastasis. The signaling pathways of HER family members, VEGF and IGF-1R and the current drugs that target these oncoproteins in cancer are shown. HER-2 can heterodimerize with any of the ligand-activated HER receptors (HER-1, HER-3 or HER-4) and this association leads to intracellular signaling via 2 major pathways, the MAPK pathway and the PI3K pathway, leading to proliferation, cell survival, metastasis and angiogenesis. On the other hand, VEGF can bind to its main receptor, VEGFR-2 (KDR), and this binding causes intracellular phosphorylation of the receptor, thereby stimulating the PI3K pathway and stimulating angiogenesis. The signaling pathways can be targeted extracellularly using humanized monoclonal antibodies, such as trastuzumab and pertuzumab (HER-2), cetuximab (EGF receptor), bevacizumab (Avastin) (VEGF), and cixutumumab (IGF-1R) which can prevent ligand binding and activation of the receptors or can directly block binding of an activated receptor to another. At the intracellular level, small-molecule inhibitors, such as sunitinib (VEGF), lapatinib (HER-1 and HER-2) and erlotinib (HER-2), can disrupt the phosphorylation sites and directly prevent activation of the PI3K or MAPK pathways. P: Phosphate; VEGFR: VEGF receptor.
